ENY2
Organism: Homo sapiens
Modification: acetylation
Protein name: Transcription and mRNA export factor ENY2

Substrates and sites (the sources may list a subunit or partner of the modifying enzyme):
- H3-3B: Lys10 [SIGNOR; PMID 34811519]; Lys15 [SIGNOR; PMID 34811519]
- H3-4: Lys10 [SIGNOR; PMID 34811519]; Lys15 [SIGNOR; PMID 34811519]
- H3-5: Lys10 [SIGNOR; PMID 34811519]; Lys15 [SIGNOR; PMID 34811519]
- H3-7: Lys10 [SIGNOR; PMID 34811519]; Lys15 [SIGNOR; PMID 34811519]
- H3C13: Lys10 [SIGNOR; PMID 34811519]; Lys15 [SIGNOR; PMID 34811519]
- H3C3: Lys10 [SIGNOR; PMID 34811519]; Lys15 [SIGNOR; PMID 34811519]
- H3Y1: Lys10 [SIGNOR; PMID 34811519]
- H3Y2: Lys10 [SIGNOR; PMID 34811519]